3-Oxochol-4,22-dien-24-oyl-CoA
KEGG compound C23014
Also called: (22E)-3-Oxochol-4,22-dien-24-oyl-CoA

Properties:
* Formula: C45H68N7O18P3S
* Exact mass: 1119.3554
* Mol weight: 1120.05

Reactions:
* 3-Oxochol-4-en-24-oyl-CoA + Acceptor <=> 3-Oxochol-4,22-dien-24-oyl-CoA + Reduced acceptor (R13468, EC 1.3.99.-)
* 3-Oxochol-4,22-dien-24-oyl-CoA + H2O <=> (22S)-Hydroxy-3-oxochol-4-en-24-oyl-CoA (R13469)

Pathways:
* Steroid degradation (map00984)
* Microbial metabolism in diverse environments (map01120)

Cross-references:
* PubChem: 507530373
